4-methylpentanoate (cpd34958) in ModelSEED biochemistry

formula C6H11O2, charge -1, mass 115.152; SMILES CC(C)CCC(=O)[O-]; InChIKey FGKJLKRYENPLQH-UHFFFAOYSA-M

Synonyms: 4,4-Dimethylbutanoate; 4,4-dimethylbutanoate; 4-Methyl-N-valerate; 4-Methyl-Valerate; 4-Methyl-pentanoate; 4-Methylvalerate; 4-methyl-N-valerate; 4-methylvalerate

MetaCyc CPD-17493; ChEBI 74904

Formed in:
- D-2-Hydroxyisocaproate + 4-methylpentanoyl-CoA <=> (R)-2-hydroxyisocaproyl-CoA + 4-methylpentanoate (rxn42773, EC 2.8.3.24)
- H2O + 4-methylpentanoyl-CoA => CoA + H+ + 4-methylpentanoate (rxn53818)
Consumed in:
- ATP + CoA + 4-methylpentanoate <=> PPi + AMP + 4-methylpentanoyl-CoA (rxn56213)
- ETF-Oxidized + 4-methylpentanoate <=> ETF-Reduced + (2E)-4-methylpent-2-enoate (rxn59071)